Type: complex
Organism: Homo sapiens

Curated causal relations that act on it:
RFC1 (Replication factor C subunit 1) is a component of [this complex].
  Evidence (PMID 12930972): RF‐C, a complex of five subunits, is conserved in all eukaryotes (reviewed in 5). In yeast, all subunits of RF‐C are essential for viability. The genes encoding all five subunits of mammalian RF‐C (145, 40, 38, 37 and 36 kDa) have been cloned

RFC2 (Replication factor C subunit 2) is a component of [this complex].
  Evidence (PMID 12930972): RF‐C, a complex of five subunits, is conserved in all eukaryotes (reviewed in 5). In yeast, all subunits of RF‐C are essential for viability. The genes encoding all five subunits of mammalian RF‐C (145, 40, 38, 37 and 36 kDa) have been cloned

RFC3 (Replication factor C subunit 3) is a component of [this complex].
  Evidence (PMID 12930972): RF‐C, a complex of five subunits, is conserved in all eukaryotes (reviewed in 5). In yeast, all subunits of RF‐C are essential for viability. The genes encoding all five subunits of mammalian RF‐C (145, 40, 38, 37 and 36 kDa) have been cloned

RFC4 (Replication factor C subunit 4) is a component of [this complex].
  Evidence (PMID 12930972): RF‐C, a complex of five subunits, is conserved in all eukaryotes (reviewed in 5). In yeast, all subunits of RF‐C are essential for viability. The genes encoding all five subunits of mammalian RF‐C (145, 40, 38, 37 and 36 kDa) have been cloned

RFC5 (Replication factor C subunit 5) is a component of [this complex].
  Evidence (PMID 12930972): RF‐C, a complex of five subunits, is conserved in all eukaryotes (reviewed in 5). In yeast, all subunits of RF‐C are essential for viability. The genes encoding all five subunits of mammalian RF‐C (145, 40, 38, 37 and 36 kDa) have been cloned

Regulated entity: RF-C complex
Identifier: SIGNOR-C375
Members: RFC4, RFC2, RFC1, RFC5, RFC3